Caption: Mechanisms of Poly-SNO-HSA as a safe and strong multiple antitumor agent. Fast and pronounced transfer of NO from Poly-SNO-HSA into the cell mainly takes place via cell-surface protein disulfide isomerase (PDI) and to a minor extent via 60 kDa glycoprotein (gp60). Within the cell, a high concentration of NO induces apoptosis by the mechanisms mentioned, and perhaps by other means not yet identified. NO also reverts dx resistance partly by activating a cGMP dependent pathway. Finally, NO reverts drug resistance by decreasing the efflux of the drug. The latter effect is brought about by decreasing the expression of hypoxia-inducible factor-1α (HIF-1α) and P-glycoprotein (P-gp). In addition, Poly-SNO-HSA inhibits hypoxia-induced autophagy via downregulation of the cell signaling factors LC3-II/LC3-I and Beclin-1. The green and red arrows represent increasing and decreasing effects, respectively.
Paper: Poly-S-Nitrosated Albumin as a Safe and Effective Multifunctional Antitumor Agent: Characterization, Biochemistry and Possible Future Therapeutic Applications. Yu Ishima, et al. Biomed Res Int. 2013;2013:353892. PMC3893780, Figure 6
Pathway figure: Poly-SNO-HSA as a safe and strong multiple antitumor agent
